Naglu mouse PMID:19409882
GO-CAM causal activity model. Organism: Mus musculus.
Gene products: Naglu

Activities:
1. activity of Naglu [PMID 19409882]
   occurs in: telencephalon [PMID 19409882]
   is causally upstream of or within gene expression [PMID 19409882]
2. activity of Naglu [PMID 19409882]
   occurs in: cerebellum [PMID 19409882]
   is causally upstream of or within gene expression [PMID 19409882]
3. activity of Naglu [PMID 19409882]
   occurs in: telencephalon [PMID 19409882]
   is causally upstream of or within cellular response to oxidative stress [PMID 19409882]
4. activity of Naglu [PMID 19409882]
   occurs in: cerebellum [PMID 19409882]
   is causally upstream of or within cellular response to oxidative stress [PMID 19409882]
5. activity of Naglu [PMID 19409882]
   occurs in: telencephalon [PMID 19409882]
   is causally upstream of or within neurogenesis [PMID 19409882]
6. activity of Naglu [PMID 19409882]
   occurs in: cerebellum [PMID 19409882]
   is causally upstream of or within neurogenesis [PMID 19409882]
7. activity of Naglu [PMID 19409882]
   occurs in: telencephalon [PMID 19409882]
   is causally upstream of or within superoxide metabolic process [PMID 19409882]
8. activity of Naglu [PMID 19409882]
   occurs in: cerebellum [PMID 19409882]
   is causally upstream of or within superoxide metabolic process [PMID 19409882]
9. activity of Naglu [PMID 19409882]
   occurs in: telencephalon [PMID 19409882]
   is causally upstream of or within protein oxidation [PMID 19409882]
10. activity of Naglu [PMID 19409882]
   occurs in: cerebellum [PMID 19409882]
   is causally upstream of or within protein oxidation [PMID 19409882]
11. activity of Naglu [PMID 19409882]
   occurs in: telencephalon [PMID 19409882]
   is causally upstream of or within step 12 (lipid catabolic process) [PMID 19409882]
12. lipid catabolic process
13. activity of Naglu [PMID 19409882]
   occurs in: cerebellum [PMID 19409882]
   is causally upstream of or within step 14 (lipid catabolic process) [PMID 19409882]
14. lipid catabolic process